Deoxyribose-phosphate aldolase (gene DEOC, UniProt A1AJU8, HMDBP12273); also called DERA, 2-deoxy-D-ribose 5-phosphate aldolase, Phosphodeoxyriboaldolase, Deoxyriboaldolase

Organism: Escherichia coli APEC O1
EC: 4.1.2.4
Specific function: Catalyzes a reversible aldol reaction between acetaldehyde and D-glyceraldehyde 3-phosphate to generate 2-deoxy-D-ribose 5-phosphate.
Domains: DeoC (PF01791)

Associated metabolites:
2-Deoxy-D-ribose

Pathways:
2-deoxy-D-ribose 1-phosphate degradation; pentose phosphate pathway

Gene Ontology:
Biological process: carbohydrate catabolic process; deoxyribonucleotide catabolic process; deoxyribose phosphate catabolic process
Cellular component: cytoplasm
Molecular function: deoxyribose-phosphate aldolase activity

References:
PMID 17293413